Curated chemical-gene interactions, Comparative Toxicogenomics Database
Organism: Pan troglodytes

Interactions in context:
- the compound promotes the reaction [CYP3A4 protein results in increased hydrolysis of Testosterone] (PMID 19299527)
- the compound promotes the reaction [CYP3A4 protein results in increased oxidation of 7-benzyloxy-4-trifluoromethylcoumarin] (PMID 19299527)

Compound: alpha-naphthoflavone (MeSH C011512)
